Exploring the Structures and Functions of Macromolecular SLX4-Nuclease Complexes in Genome Stability
Exploring the Structures and Functions of Macromolecular SLX4-Nuclease Complexes in Genome Stability. Brandon J. Payliss, et al. Front Genet. 2021;12:784167. PMC8599992, F10

Proposed model for the role of SLX4IP in promoting RAP1 SUMOylation and activation of the IKK—NF-κB—Notch signaling axis in cells using the ALT pathway. (A) SLX4IP is recruited to ALT telomeres through its interaction with SLX4. The presence of SLX4IP stimulates PIAS1 to SUMOylate RAP1 on K240. The SUMOylation of RAP1 reduces its ability to interact with TRF2 and SLX4, thus promoting its redistribution from the nucleus into the cytoplasm (B). There, SUMOylated RAP1 activates NF-κB signaling by binding to the IKKβ subunit of the IKK complex. (C) The interaction between SUMOylated RAP1 IKKβ triggers the phosphorylation and proteasome-dependent degradation of IκBα, thus liberating NF-κB and promoting its translocation into the nucleus. (D) Once in the nucleus, NF-κB represses the transcription of TERT (the catalytic subunit of telomerase), which is thought to sustain the ALT mechanism. Additionally, NF-κB activates the transcription of several genes, including JAG1, which encodes a cell surface protein and Notch ligand called Jagged-1. (E) The binding of Jagged-1 to a Notch receptor on a neighboring cell initiates Notch signaling by releasing the NICD through a cascade of proteolytic cleavages (depicted by scissors). The NICD is a transcription factor that works together with additional coactivators (RBPJ and MAML) to activate transcription of target genes, some of which include Notch transcription factors (F). This is thought to establish a feed-forward loop that sustains the ALT phenotype by controlling the expression of ALT-associated genes (e.g., ATRX, DAXX). Abbreviations: S, SUMO; P, phosphorylation; Ub, ubiquitin; NICD, Notch intracellular domain; ALT, alternative lengthening of telomeres.

Possible Homo sapiens genes, matched automatically to the figure's text: SLX4IP, RBPJ, SLX4, PIAS1, JAG1, TERT, ATRX, DAXX, TF
Possible Mus musculus genes, matched automatically to the figure's text: Slx4ip, Rbpj, Slx4, Pias1, Jag1, Tert, Atrx, Daxx
